LAMA5 (Homo sapiens): relations recorded in Comparative Toxicogenomics Database
Gene-to-gene relations here were derived automatically, often by joining two papers through a shared chemical. They need not mean that one gene acts on the other.

LAMA5 has its expression controlled by INS [PMID 28628672]; NOG [PMID 27188386]; PPARA [PMID 19710929].
LAMA5 has its state changed by AQP7 [PMID 11972053, 32406909]; AQP9 [PMID 11972053, 19341753, 32406909]; AS3MT [PMID 28537708, 32406909]; CTSL [PMID 23968587, 32406909]; GSTO1 [PMID 16930657, 32406909]; PNP [PMID 12928150, 19248796, 32406909]; SLCO1B1 [PMID 16479312, 32406909].
LAMA5 is affected by 2,4,6-tribromophenol [PMID 31675489]; 2,4-dibromophenyl 2,4,6-tribromophenyl ether [PMID 31675489]; 2-methylcholine [PMID 21179406]; 3,3',5,5'-tetrabromobisphenol A [PMID 31675489]; 3-isobutyl-1-methyl-7H-xanthine [PMID 28628672]; 5-aza-2'-deoxycytidine [PMID 23300844]; Arsenic [PMID 24525453]; Copper [PMID 30911355]; Resveratrol [PMID 23557933]; Zinc deficiency [PMID 22171008]; acrylamide [PMID 32763439]; aflatoxin B1 [PMID 30157460]; all-trans-retinoic acid [PMID 17138961, 24977338]; aristolochic acid A [PMID 33212167]; arsenite(3-) [PMID 32406909]; benzo[a]pyrene [PMID 20106945, 21632981, 27901495, 30157460]; bis(2-chloroethyl) sulfide [PMID 12880345]; bisphenol A [PMID 30903817, 31601247, 31675489]; bisphenol F [PMID 28628672, 31601247]; boric acid [PMID 27206737]; butanal [PMID 26079696]; calcitriol [PMID 26485663]; chelator [PMID 30911355]; chloropicrin [PMID 26352163]; cisplatin [PMID 23300844, 27392435].
LAMA5 is affected by cobalt dichloride [PMID 22079246]; cyclosporin A [PMID 25562108, 27989131]; dexamethasone [PMID 28628672]; dicrotophos [PMID 28302478]; dorsomorphin [PMID 27188386]; doxorubicin [PMID 29803840]; fulvestrant [PMID 31601247]; gossypol [PMID 19825521]; hydrogen peroxide [PMID 21179406]; indometacin [PMID 28628672]; menadione [PMID 20044591]; perfluorooctanoic acid [PMID 26879310]; phenylmercury acetate [PMID 26272509, 27188386]; pirinixic acid [PMID 19710929]; sodium arsenite [PMID 29301061]; tamoxifen [PMID 14699072]; tert-butyl hydroperoxide [PMID 15336504]; thapsigargin [PMID 29453283]; titanium dioxide [PMID 23825117]; triclosan [PMID 30510588]; tungsten molecular entity [PMID 28666766]; tunicamycin [PMID 29453283]; valproic acid [PMID 29154799]; zoledronic acid [PMID 19825521].
LAMA5 is in a complex with G3BP1.